Organism: Gossypium hirsutum (Upland cotton) (Gossypium mexicanum)

Member: Stearoyl-[acyl-carrier-protein] 9-desaturase, chloroplastic, UniProt Q42770, EC 1.14.19.2
  octadecanoyl-[ACP] + 2 reduced [2Fe-2S]-[ferredoxin] + O2 + 2 H(+) = (9Z)-octadecenoyl-[ACP] + 2 oxidized [2Fe-2S]-[ferredoxin] + 2 H2O [RHEA:11776]
  Cofactors: Fe(2+)
  Location: Plastid, chloroplast. Plastid
  Function: Converts stearoyl-ACP to oleoyl-ACP by introduction of a cis double bond between carbons 9 and 10 of the acyl chain.

Pathway: fatty acid metabolism (lipid metabolism) in Gossypium hirsutum (Upland cotton) (Gossypium mexicanum).
